Pathway figure: Path2enet: generation of human pathway-derived networks in an expression specific context
Paper: Path2enet: generation of human pathway-derived networks in an expression specific context. Conrad Droste, et al. BMC Genomics. 2016;17(Suppl 8):731. PMC5088520, F1
Possible Homo sapiens genes, matched automatically to the figure's text: LFNG, RFNG, DVL1, DVL2, DVL3, MAML1, MAML2, NUMB, NUMBL, CREBBP, DTX1, DTX2, DTX3L, MAML3, SNW1, DLL1, DLL3, DLL4, HES1, DTX3, KAT2B, DTX4, HES5, RBPJL, PTCRA, PSEN1, PSENEN, PSEN2, NCSTN, APH1A, NCOR2, JAG1, CTBP1, JAG2, CTBP2
Possible Mus musculus genes, matched automatically to the figure's text: Lfng, Meng, Rfng, Dvl1, Dvl2, Dvl3, Maml1, Maml2, Numb, Numbl, Crebbp, Dtx1, Dtx2, Dtx3l, Maml3, Notch1, Notch2, Notch3, Snw1, Dll1, Dll3, Dll4, Hes1, Dtx3, Notch4, Kat2b, Dtx4, Hes5, Csl, Rbpjl, Rbpj, Ptcra, Psen1, Psenen, Psen2, Ncstn, Aph1a, Ncor2, Jag1, Ctbp1, Jag2, Ctbp2, cir, Hdac1, Hdac2, ras

Caption: Figure showing the NOTCH Signaling Pathway and the transformation into a network using Path2enet: (a) the canonical map included in the KEGG database (hsa:04330), showing all the distinct proteins that are included in each node of this pathway (total 48 proteins); (b) transfromation of the canonical pathway to a network done with Path2enet, that produces a new view incorporating all the information about the gene products that are expressed (i.e., active) based on the pathway and on the expression data sets of lymphocytes that are incorporated (163 samples: 32 B cells and 131 T cells). Path2enet uses the gene expression Barcode algorithm to evaluate if a gene is expressed (ON, yellow) in the network or not (OFF, white). The genes in blue correspond to NA (not assigned) since the tool could not assign them because they are not present in the expression platform used. The panels inside the figure indicate: "Edges" the characteristics of the links/relations that connect each node (blue, activation; red, inhibition; green, expression; black, other type of link); "Nodes" the expression level assigned to each node in the sample type studied that in this case were lymphocytes (white nodes, when their expression is below the threshold ≤0.4; yellow nodes, when their expression is above the threshold >0.4; blue nodes, when the expression level is not assigned)
